Hydrochloric Acid
Felis catus, Comparative Toxicogenomics Database, MeSH D006851

Hydrochloric Acid results in decreased expression of protein:
- CAT, SOD1 (PMID 21212935)

Interactions in context:
- Rosiglitazone inhibits the reaction [Hydrochloric Acid results in decreased expression of CAT protein] (PMID 21212935)
- Rosiglitazone inhibits the reaction [Hydrochloric Acid results in decreased expression of SOD1 protein] (PMID 21212935)
